SynGO synapse annotation of Rpl4
GO-CAM causal activity model. Organism: Mus musculus.
Rationale: 14/5/2018 Pim rule: NAS_CPLX_1 rationale: Polyribosomes are present in dendritic spines (PMID:12165474, electron microscopy). RL4 is a generally accepted constituent of the ribosome. No functions of RL4 are known independent from the ribosomal complex. Inference to term 'ribosome (GO:0005840)' part_of 'postsynapse (GO:0098794)' is trivial. C_ref CC: PMID:12165474 (dendritic spine head) P_inf CC: SynGO ID #1634 P_inf CC additional: - Bayes et al.(2012), PMID:23071613, TableS1, prep:psd - Collins et al.(2006), PMID:16635246, consensus, prep:psd - Distler et al.(2014), PMID:25211037, Table S1, prep:synapse Complex membership: RL4 protein is a fixed member of the 60S ribosomal subunit complex. - Shown in crystal structure (PMID:28138070, see Fig.1, name: uL4) - GO annotations to 'structural constituent of ribosome' (ISO and IEA). Experimental description: Briefly adult mouse brains (2-16 months, 20 animals, 10 g wet weight) were homogenized ... p. 915
Gene products: Rpl4

Annotated activities:
1. activity of Rpl4 [PMID 16452087]
   occurs in: ribosome (part of postsynapse) [PMID 16452087]